Automatic matches of the figure's words to Homo sapiens gene names (unchecked): IFNAR1, TYK2, IFNAR2, SOCS1, MTOR, ARG1
Automatic matches of the figure's words to Mus musculus gene names (unchecked): Ifnar1, Tyk2, Ifnar2, Socs1, Mtor, Stat3, Arg1

Caption: G-MDSCs abnormally expanded under tumor conditions obtain immunosuppressive functions in peripheral blood and ultimately promote tumor growth and metastasis. The activation of PI3K-Akt/mTOR pathway is related to the immunosuppressive function of G-MDSCs. The downregulation of IFN-I signaling in G-MDSCs leads to the activation of PI3K-Akt/mTOR pathway. SOCS1, which depends on IFN-I signaling, regulates the activation of PI3K-Akt/mTOR pathway by directly interacting with Akt.
Paper: The downregulation of type I IFN signaling in G-MDSCs under tumor conditions promotes their development towards an immunosuppressive phenotype. Yingying Sun, et al. Cell Death Dis. 2022 Jan;13(1):36. PMC8748997, F8
Pathway figure: The proposed model
